Genetic and neurobiologic compass points toward common signaling                dysfunctions in autism spectrum disorders
The genetic and neurobiologic compass points toward common signaling                dysfunctions in autism spectrum disorders. Pat Levitt, et al. J Clin Invest. 2009 Apr 1;119(4):747-754. PMC2662567, F2

Intracellular signaling of MET and other RTKs occurs via the PI3K or ERK1/2 pathways. Rare mutations and CNVs (which are both designated by ‡) or associated common alleles (which are designated by *) have been identified in individuals with ASD in seven genes encoding proteins involved in these signaling pathways. Of note, an association between common MET variants and ASD has been reported for five independent family cohorts. PLAUR and SERPINE1 associations with ASD have been determined in single, large family cohorts (>600 families). Ras disruption in Smith-Lemli-Opitz syndrome is due to alterations in cholesterol biosynthesis (which is designated by †). Also depicted are other proteins that interact with the MET signaling pathway, such as semaphorins, plexins, and other RTKs. MET can signal via the PI3K and the ERK pathway. RTKs, including MET, are involved in key neurodevelopmental processes, including axon guidance, synapse formation, and plasticity. Convergence of many different genetic etiologies suggests that risk via ERK/PI3K signaling may be common in ASD. Risk, severity of the pathophysiology (i.e., intellectual disability), and disorder heterogeneity may relate to differences in genetic and epigenetic points of entry to the pathways. Thus, the impact due to genetic risk, via regulators of ligand availability or RTKs such as MET, may be less severe than the more severe clinical impact (i.e., intellectual disability) from disruption downstream along the intracellular signaling pathways. c-cbl, E3 ubiquitin-protein ligase c-Cbl; rheb, Ras homolog enriched in brain; RSK, ribosomal S6 kinase; uPA, urokinase plasminogen activator.

Candidate Homo sapiens genes, from OCR of the figure and alias matching: PLG, SERPINE1, HGF, PLAUR, CD44, MTOR, RHEB, NF1
